MNXR179227: CDP-Diacylglycerol synthetase (S. typhimurium)

Reaction: 50 CTP (MNXM1103718) + Phosphatidate (S. typhimurium) (MNXM600097) = 50 diphosphate (MNXM11) + CDP diacylglycerol (S. typhimurium) (MNXM497041)
Not balanced or not checked.
Compounds:
- CTP (MNXM1103718; chebi:37563), C9H12N3O14P3, charge -4, SMILES NC1=NC(=O)N([C@@H]2O[C@H](COP(=O)([O-])OP(=O)([O-])OP(=O)([O-])[O-])[C@@H](O)[C@H]2O)C=C1
- Phosphatidate (S. typhimurium) (MNXM600097; seedM:cpd29721)
- diphosphate (MNXM11; chebi:33019), HO7P2, charge -3, SMILES [H]OP(=O)([O-])OP(=O)([O-])[O-]
- CDP diacylglycerol (S. typhimurium) (MNXM497041; seedM:cpd29711)

The same reaction in each source database:
- ModelSEED rxn30476 (CDP-Diacylglycerol synthetase (S. typhimurium); DASYN2_ST): CTP + H+ + 0.02 Phosphatidate (S. typhimurium) = PPi + 0.02 CDP diacylglycerol (S. typhimurium)
